Data on one enzyme class from the literature (BRENDA)
Reaction: + 2 NADPH + 2 bromide + 2 O2 + 2 H+ = + 2 NADP+ + + 4 H2O
Substrates and products in Pseudoalteromonas luteoviolacea: 3-bromo-4-hydroxybenzoate + NADPH + bromide + O2 + H+ -> 2,4-dibromophenol + NADP+ + CO2 + 2 H2O [Agarwal 2014b]; 4-hydroxybenzoate + 2 NADPH + 2 bromide + 2 O2 + 2 H+ -> 2,4-dibromophenol + 2 NADP+ + CO2 + 4 H2O [Agarwal 2014b]; 4-hydroxybenzoate + 2 NADPH + 2 iodide + 2 O2 + 2 H+ -> 2,4-diiodophenol + 2 NADP+ + CO2 + 4 H2O [Agarwal 2014b]; 4-hydroxybenzoate + NADPH + bromide + O2 + H+ -> 3-bromo-4-hydroxybenzoate + NADP+ + 2 H2O [Agarwal 2014b]; no substrate: chloride [Agarwal 2014b]
Cofactors in Pseudoalteromonas luteoviolacea: FAD (Bmp5 does not require the addition of a flavin reductase to regenerate FADH2 in situ) [Agarwal 2014b]; NADPH (absolutely required) [Agarwal 2014b]
Function in Pseudoalteromonas luteoviolacea: physiological function (deletion of the Bmp5 gene eliminates the synthesis of bromophenol-containing species) [Agarwal 2014b]
Cloning in Pseudoalteromonas luteoviolacea: expression in Escherichia coli [Agarwal 2014b]
Substrates and products in Marinomonas mediterranea: 2,4-dihydroxybenzoate + 2 NADPH + 2 bromide + 2 O2 + 2 H+ -> 2,4-dibromo-6-hydroxyphenol + 4-bromo-2-hydroxyphenol + 2 NADP+ + CO2 + 4 H2O [Agarwal 2014a]; 3,4-dihydroxybenzoate + 2 NADPH + 2 bromide + 2 O2 + 2 H+ -> 2,4-dibromo-6-hydroxyphenol + 4-bromo-2-hydroxyphenol + 2 NADP+ + CO2 + 4 H2O [Agarwal 2014a]; 4-hydroxybenzoate + 2 NADPH + 2 bromide + 2 O2 + 2 H+ -> 2,4-dibromophenol + 2 NADP+ + CO2 + 4 H2O [Agarwal 2014a]
Function in Marinomonas mediterranea: physiological function (coexpression of Bmp5 with flavin-dependent 4-hydroxybenzoate-3-hydroxylase m3553 in Escherichia coli yields 2,4-dibromophenol, 4-bromo-2-hydroxyphenol and 2,4-dibromo-6-hydroxyphenol. Coexpression of Bmp5, Cyp450 enzyme Bmp7, and m3553, and supplementation of the culture medium with exogenous 4-hydroxybenzoic acid, leads to production of bromophenols, bromocatechols, mono- and dihydroxylated dibenzo-p-dioxins, mono- and dihydroxy-brominated diphenyl ethers, as well as biphenyls) [Agarwal 2014a]
Cloning in Marinomonas mediterranea: expression in Escherichia coli [Agarwal 2014a]
Substrates and products in Pseudoalteromonas luteoviolacea 2ta16: 3-bromo-4-hydroxybenzoate + NADPH + bromide + O2 + H+ -> 2,4-dibromophenol + NADP+ + CO2 + 2 H2O [Agarwal 2014b]; 4-hydroxybenzoate + 2 NADPH + 2 bromide + 2 O2 + 2 H+ -> 2,4-dibromophenol + 2 NADP+ + CO2 + 4 H2O [Agarwal 2014b]; 4-hydroxybenzoate + 2 NADPH + 2 iodide + 2 O2 + 2 H+ -> 2,4-diiodophenol + 2 NADP+ + CO2 + 4 H2O [Agarwal 2014b]; 4-hydroxybenzoate + NADPH + bromide + O2 + H+ -> 3-bromo-4-hydroxybenzoate + NADP+ + 2 H2O [Agarwal 2014b]; no substrate: chloride [Agarwal 2014b]
Substrates and products in Marinomonas mediterranea MMB-1: 2,4-dihydroxybenzoate + 2 NADPH + 2 bromide + 2 O2 + 2 H+ -> 2,4-dibromo-6-hydroxyphenol + 4-bromo-2-hydroxyphenol + 2 NADP+ + CO2 + 4 H2O [Agarwal 2014a]; 3,4-dihydroxybenzoate + 2 NADPH + 2 bromide + 2 O2 + 2 H+ -> 2,4-dibromo-6-hydroxyphenol + 4-bromo-2-hydroxyphenol + 2 NADP+ + CO2 + 4 H2O [Agarwal 2014a]; 4-hydroxybenzoate + 2 NADPH + 2 bromide + 2 O2 + 2 H+ -> 2,4-dibromophenol + 2 NADP+ + CO2 + 4 H2O [Agarwal 2014a]

Enzyme: EC 1.14.19.55: 4-hydroxybenzoate brominase (decarboxylating).
Class: Oxidoreductases > Acting on paired donors, with incorporation or reduction of molecular oxygen > With oxidation of a pair of donors resulting in the reduction of O2 to two molecules of water
Synonyms: bmp5
MetaCyc pathways: polybrominated dihydroxylated diphenyl ethers biosynthesis; polybrominated phenols biosynthesis; spongiadioxin C biosynthesis
Protein in Pseudoalteromonas luteoviolacea: studied in [Agarwal 2014b]
Protein in Marinomonas mediterranea: studied in [Agarwal 2014a]
Names used in Marinomonas mediterranea: bmp5 [Agarwal 2014a]
Protein in Pseudoalteromonas luteoviolacea 2ta16: studied in [Agarwal 2014b]
Protein in Marinomonas mediterranea MMB-1: studied in [Agarwal 2014a]

References:
[Agarwal 2014a] Agarwal, V.; Moore, B. Enzymatic synthesis of polybrominated dioxins from the marine environment (2014), ACS Chem. Biol., 9, 1980-1984 .
[Agarwal 2014b] Agarwal, V.; El Gamal, A.; Yamanaka, K.; Poth, D.; Kersten, R.; Schorn, M.; Allen, E.; Moore, B. Biosynthesis of polybrominated aromatic organic compounds by marine bacteria (2014), Nat. Chem. Biol., 10, 640-647 .